EC 1.4.1.23: valine dehydrogenase (NAD+) (BRENDA)
Reaction: L-valine + H2O + NAD+ = 3-methyl-2-oxobutanoate + NH3 + NADH + H+
Class: Oxidoreductases > Acting on the CH-NH2 group of donors > With NAD+ or NADP+ as acceptor
Synonyms: VDH, VDH2
BRENDA pathways: alanine metabolism; leucine metabolism
KEGG pathways: Alanine, aspartate and glutamate metabolism; Biosynthesis of secondary metabolites; Taurine and hypotaurine metabolism; Valine, leucine and isoleucine biosynthesis; Valine, leucine and isoleucine degradation
MetaCyc pathways: L-alanine degradation IV

Vancura, A.; Vancurova, I.; Volc, J.; Fussey, S.P.M.; Flieger, M.; Neuzil, J.; Marsalek, J.; Behal, V. Valine dehydrogenase from Streptomyces fradiae: purification and properties (1988), J. Gen. Microbiol., 134, 3213-3219.
Organisms: Streptomyces fradiae
Substrates and products: 2-oxobutanoate + NH3 + NADH + H+ <=> L-2-aminobutanoate + H2O + NAD+ (78% of the activity with 2-oxoisovalerate); 2-oxohexanoate + NH3 + NADH + H+ <=> L-norleucine + H2O + NAD+ (43.8% of the activity with 2-oxoisovalerate); 2-oxoisohexanoate + NH3 + NADH + H+ <=> L-leucine + H2O + NAD+ (20% of the activity with 2-oxoisovalerate); 2-oxoisovalerate + NH3 + NADH + H+ <=> L-valine + H2O + NAD+; 2-oxovalerate + H2O + NAD+ <=> L-norvaline + NH3 + NADH + H+ (79.5% of the activity with 2-oxoisovalerate); 3-methyl-2-oxopentanoate + NH3 + NADH + H+ <=> L-isoleucine + H2O + NAD+ (23.2% of the activity with 2-oxoisovalerate); L-2-aminobutanoate + H2O + NAD+ <=> 2-oxobutanoate + NH3 + NADH + H+ (68.9% of the activity with L-valine); L-alanine + H2O + NAD+ <=> pyruvate + NH3 + NADH + H+ (14.7% of the activity with L-valine); L-isoleucine + H2O + NAD+ <=> 3-methyl-2-oxopentanoate + NH3 + NADH + H+ (29.4% of the activity with L-valine); L-leucine + H2O + NAD+ <=> 2-oxoisohexanoate + NH3 + NADH + H+ (24.5% of the activity with L-valine); L-norleucine + H2O + NAD+ <=> 2-oxohexanoate + NH3 + NADH + H+ (51.5% of the activity with L-valine); L-norvaline + H2O + NAD+ <=> 2-oxovalerate + NH3 + NADH + H+ (98% of the activity with L-valine); L-valine + H2O + NAD+ <=> 3-methyl-2-oxobutanoate + NH3 + NADH + H+; no substrates: D-valine, D-leucine, D-isoleucine, glycine, L-threonine, fialanine, L-serine, L-cysteine, L-methionine, L-glutamic acid, L-aspartic acid, L-asparagine, L-glutamine, L-lysine, L-phenylalanine, L-tyrosine, L-histidine and L-tryptophan as well as 2-oxoglutarate, oxalacetate, phenylpyruvate and glyoxalate; pyruvate + NH3 + NADH + H+ <=> L-alanine + H2O + NAD+ (31.6% of the activity with 2-oxoisovalerate)
Cofactors: 1,N6-etheno-NAD+ (64.4% of the activity with NAD+); 3-acetylpyridine-NAD+ (64.5% of the activity with NAD+); Alpha-NAD+ (3.6% of the activity with NAD+); deamino-NAD+ (93.3% of the activity with NAD+); no cofactors: deamido-NAD+, 3-pyridinealdehyde-NAD+, thionicotinamide-NAD+; NAD+; NADH; NADP+ (10.8% of the activity with NAD+); nicotinamide guanine dinucleotide (92.9% of the activity with NAD+)
KM: 0.67 mM for L-leucine (pH 10.6, 30°C); 0.8 mM for 2-oxoisovalerate (pH 8.8, 30°C); 0.82 mM for 2-Oxoisohexanoate (pH 8.8, 30°C); 1 mM for 2-oxobutanoate (pH 8.8, 30°C); 1 mM for L-valine (pH 10.6, 30°C); 1.18 mM for L-isoleucine (pH 10.6, 30°C); 1.33 mM for L-norvaline (pH 10.6, 30°C); 1.94 mM for 2-oxovalerate (pH 8.8, 30°C); 2.23 mM for 2-Oxohexanoate (pH 8.8, 30°C); 3.07 mM for L-2-aminobutanoate (pH 10.6, 30°C); 3.33 mM for 3-methyl-2-oxopentanoate (pH 8.8, 30°C); 6.68 mM for L-norleucine (pH 10.6, 30°C); 25 mM for pyruvate (pH 8.8, 30°C); 28.2 mM for L-alanine (pH 10.6, 30°C)
Subunits: dodecamer (12 * 18000, SDS-PAGE)
Molecular weight: 18000 Da (12 * 18000, SDS-PAGE); 215000-218000 Da (gel filtration and equilibrium ultracentrifugation)
pH optimum: 8.8 (reductive amination); 10.6 (oxidative deamination)
pI: 4.7 (isoelectric focusing)

Navarrete, R.M.; Vara, J.A.; Hutchinson, C.R. Purification of an inducible L-valine dehydrogenase of Streptomyces coelicolor A3(2) (1990), J. Gen. Microbiol., 136, 273-281.
Organisms: Streptomyces coelicolor, Streptomyces coelicolor A3(2)
Reaction and mechanism: L-valine + H2O + NAD+ = 3-methyl-2-oxobutanoate + NH3 + NADH + H+ (sequential ordered mechanism with non-competitive inhibition by valine) [Streptomyces coelicolor]
Substrates and products: L-2-aminobutanoate + H2O + NAD+ <=> 2-oxobutanoate + NH3 + NADH + H+ (130% of the activity with L-valine) [Streptomyces coelicolor]; L-alanine + H2O + NAD+ <=> pyruvate + NH3 + NADH + H+ (3% of the activity with L-valine) [Streptomyces coelicolor]; L-isoleucine + H2O + NAD+ <=> 3-methyl-2-oxopentanoate + NH3 + NADH + H+ (28% of the activity with L-valine) [Streptomyces coelicolor]; L-leucine + H2O + NAD+ <=> 2-oxoisohexanoate + NH3 + NADH + H+ (8% of the activity with L-valine) [Streptomyces coelicolor]; L-valine + H2O + NAD+ <=> 3-methyl-2-oxobutanoate + NH3 + NADH + H+ [Streptomyces coelicolor]
Cofactors: no cofactor: NADP+ [Streptomyces coelicolor]; NAD+ [Streptomyces coelicolor]; NADH [Streptomyces coelicolor]
Inhibitors (-): L-valine (substrate inhibition, noncompetitive) [Streptomyces coelicolor]
Specific activity: 14 µmol/min/mg (pH 10.4, 30°C, substrate L-valine) [Streptomyces coelicolor]; 19 µmol/min/mg (pH 10.4, 30°C, substrate 2-aminobutanoate) [Streptomyces coelicolor]
Expression: down-regulated (activity is repressed in the presence of glucose and NH4+ or glycerol and NH4+ or asparagine) [Streptomyces coelicolor]; up-regulated (activity is induced in presence of D- and L-valine) [Streptomyces coelicolor]
Subunits: dimer (2 * 41000, SDS-PAGE) [Streptomyces coelicolor]
Molecular weight: 41000 Da (2 * 41000, SDS-PAGE) [Streptomyces coelicolor]; 70000 Da (gel filtration) [Streptomyces coelicolor]
pH optimum: 9 (reductive amination) [Streptomyces coelicolor]; 10.5 (oxidative deamination) [Streptomyces coelicolor]
Names used: VDH [Streptomyces coelicolor]

Priestley, N.D.; Robinson, J.A. Purification and catalytic properties of L-valine dehydrogenase from Streptomyces cinnamonensis (1989), Biochem. J., 261, 853-861.
Organisms: Streptomyces virginiae
Reaction and mechanism: L-valine + H2O + NAD+ = 3-methyl-2-oxobutanoate + NH3 + NADH + H+ (the reductive amination proceeds through a sequential ordered ternary-binary mechanism. NADH binds to the enzyme first, followed by 2-oxoisovalerate and NH3, and valine is released first, followed by NAD+)
Substrates and products: 2-oxobutanoate + NH3 + NADH + H+ <=> L-2-aminobutanoate + H2O + NAD+; 2-oxohexanoate + NH3 + NADH + H+ <=> L-norleucine + H2O + NAD+; 2-oxoisohexanoate + NH3 + NADH + H+ <=> L-leucine + H2O + NAD+; 2-oxoisovalerate + NH3 + NADH + H+ <=> L-valine + H2O + NAD+ (product: the 4'-pro-S hydrogen atom of NADH is transferred to the substrate in the reductive-amination reaction); 2-oxovalerate + H2O + NAD+ <=> L-norvaline + NH3 + NADH + H+; 3-methyl-2-oxopentanoate + NH3 + NADH + H+ <=> L-isoleucine + H2O + NAD+; L-2-aminobutanoate + H2O + NAD+ <=> 2-oxobutanoate + NH3 + NADH + H+; L-alanine + H2O + NAD+ <=> pyruvate + NH3 + NADH + H+; L-isoleucine + H2O + NAD+ <=> 3-methyl-2-oxopentanoate + NH3 + NADH + H+; L-leucine + H2O + NAD+ <=> 2-oxoisohexanoate + NH3 + NADH + H+; L-norleucine + H2O + NAD+ <=> 2-oxohexanoate + NH3 + NADH + H+; L-norvaline + H2O + NAD+ <=> 2-oxovalerate + NH3 + NADH + H+; L-valine + H2O + NAD+ <=> 3-methyl-2-oxobutanoate + NH3 + NADH + H+; pyruvate + NH3 + NADH + H+ <=> L-alanine + H2O + NAD+
Cofactors: no cofactor: NADP+; NAD+; NADH
Inhibitors (-): Ag+ (0.1 mM, strong inhibition); Ca2+ (1 mM, partial inhibition); Cu2+ (0.1 mM, strong inhibition); Hg+ (0.1 mM, strong inhibition); Hg2+ (0.1 mM, strong inhibition); Mg2+ (1 mM, partial inhibition); not inhibitory: EDTA, benzamidine, PMSF, all at 5 mM, or citrate, cobalt(II), azide, Li+ and Mn2+, at 1 mM; p-chloromercuribenzoate (0.1 mM, strong inhibition); Zn2+ (1 mM, partial inhibition)
KM: 0.13 mM for 2-oxobutanoate (pH 9.5, 21°C); 0.48 mM for 2-oxovalerate (pH 9.5, 21°C); 0.5 mM for 2-Oxoisohexanoate (pH 9.5, 21°C); 0.81 mM for 2-oxoisovalerate (pH 9.5, 21°C); 0.81 mM for 2-Oxohexanoate (pH 9.5, 21°C); 1.3 mM for L-valine (pH 10.0, 21°C); 3.2 mM for L-norvaline (pH 10.0, 21°C); 4 mM for L-leucine (pH 10.0, 21°C); 10.8 mM for L-isoleucine (pH 10.0, 21°C); 12.3 mM for pyruvate (pH 9.5, 21°C); 19.6 mM for L-2-aminobutanoate (pH 10.0, 21°C); 30 mM for L-norleucine (pH 10.0, 21°C)
kcat: 5.8 s-1 for L-isoleucine (pH 10.0, 21°C); 11.9 s-1 for L-leucine (pH 10.0, 21°C); 17.9 s-1 for L-norleucine (pH 10.0, 21°C); 18 s-1 for L-norvaline (pH 10.0, 21°C); 28.3 s-1 for L-valine (pH 10.0, 21°C); 71.9 s-1 for 2-Oxoisohexanoate (pH 9.5, 21°C); 99 s-1 for 2-oxobutanoate (pH 9.5, 21°C); 104 s-1 for L-2-aminobutanoate (pH 10.0, 21°C); 107 s-1 for 2-Oxohexanoate (pH 9.5, 21°C); 114 s-1 for pyruvate (pH 9.5, 21°C); 164 s-1 for 2-oxovalerate (pH 9.5, 21°C); 226 s-1 for 2-oxoisovalerate (pH 9.5, 21°C)
kcat/KM: 0.53 mM-1 s-1 for L-isoleucine (pH 10.0, 21°C); 0.6 mM-1 s-1 for L-norleucine (pH 10.0, 21°C); 3 mM-1 s-1 for L-leucine (pH 10.0, 21°C); 5.3 mM-1 s-1 for L-2-aminobutanoate (pH 10.0, 21°C); 5.6 mM-1 s-1 for L-norvaline (pH 10.0, 21°C); 9.3 mM-1 s-1 for pyruvate (pH 9.5, 21°C); 21.8 mM-1 s-1 for L-valine (pH 10.0, 21°C); 131 mM-1 s-1 for 2-Oxohexanoate (pH 9.5, 21°C); 143 mM-1 s-1 for 2-Oxoisohexanoate (pH 9.5, 21°C); 279 mM-1 s-1 for 2-oxoisovalerate (pH 9.5, 21°C); 340 mM-1 s-1 for 2-oxovalerate (pH 9.5, 21°C); 740 mM-1 s-1 for 2-oxobutanoate (pH 9.5, 21°C)
Subunits: dimer (2 * 41000, SDS-PAGE)
Molecular weight: 41000 Da (2 * 41000, SDS-PAGE); 88000 Da (gel filtration)
pH optimum: 9.5 (reductive amination); 10 (oxidative deamination)
pI: 6.2 (isoelectric focusing)
pH stability: 7 (dramatic decrease in stability below); 7.4 (most stable at)

Vancurova, I.; Vancura, A.; Volc, J.; Neuzil, J.; Flieger, M.; Basarova, G.; Behal, V. Isolation and characterization of valine dehydrogenase from Streptomyces aureofaciens (1988), J. Bacteriol., 170, 5192-5196.
Organisms: Kitasatospora aureofaciens, Kitasatospora aureofaciens 50/137
Protein: a UV mutant derived from the high-producing strain 84/25 [Kitasatospora aureofaciens, Kitasatospora aureofaciens 50/137]
Substrates and products: 2-oxobutanoate + NH3 + NADH + H+ <=> L-2-aminobutanoate + H2O + NAD+ (48.2% of the activity with 2-oxoisovalerate) [Kitasatospora aureofaciens]; 2-oxoisohexanoate + NH3 + NADH + H+ <=> L-leucine + H2O + NAD+ (38.1% of the activity with 2-oxoisovalerate) [Kitasatospora aureofaciens]; 2-oxoisovalerate + NH3 + NADH + H+ <=> L-valine + H2O + NAD+ [Kitasatospora aureofaciens]; 3-methyl-2-oxopentanoate + NH3 + NADH + H+ <=> L-isoleucine + H2O + NAD+ (22.3% of the activity with 2-oxoisovalerate) [Kitasatospora aureofaciens]; L-2-aminobutanoate + H2O + NAD+ <=> 2-oxobutanoate + NH3 + NADH + H+ (16.5% of the activity with L-valine) [Kitasatospora aureofaciens, Kitasatospora aureofaciens 50/137]; L-2-aminobutyrate + H2O + NAD+ <=> 2-oxobutyrate + NADH + NH3 (16.5% of the activity with L-valine; product: reductive amination: 48.2% of the activity with 2-oxoisovalerate) [Kitasatospora aureofaciens]; L-2-aminobutyrate + H2O + NAD+ <=> 2-oxobutyrate + NADH + NH3 (L-2-aminobutyrate is identical with L-alpha-aminobutyrate; product: reductive amination: 48.2% of the activity with 2-oxoisovalerate) [Kitasatospora aureofaciens]; L-alanine + H2O + NAD+ <=> pyruvate + NH3 + NADH (very poor substrate: 1.2% of the activity with L-valine; product: pyruvate is identical with alpha-ketopropanoate and 2-oxopropanoate) [Kitasatospora aureofaciens]; L-alanine + H2O + NAD+ <=> pyruvate + NH3 + NADH (very poor substrate: 1.2% of the activity with L-valine; product: reductive amination: very poor substrate, 1.3% of the activity with 2-oxoisovalerate) [Kitasatospora aureofaciens]; L-alanine + H2O + NAD+ <=> pyruvate + NH3 + NADH + H+ (1.9% of the activity with L-valine) [Kitasatospora aureofaciens]; L-isoleucine + H2O + NAD+ <=> 3-methyl-2-oxopentanoate + NADH + NH3 (46.5% of the activity with L-valine; product: 2-oxo-3-methylvalerate is identical with alpha-keto-beta-methylpentanoate) [Kitasatospora aureofaciens]; L-isoleucine + H2O + NAD+ <=> 3-methyl-2-oxopentanoate + NADH + NH3 (46.5% of the activity with L-valine; product: reductive amination: 22.3% of the activity with 2-oxoisovalerate) [Kitasatospora aureofaciens]; L-isoleucine + H2O + NAD+ <=> 3-methyl-2-oxopentanoate + NH3 + NADH + H+ (46.5% of the activity with L-valine) [Kitasatospora aureofaciens]; L-leucine + H2O + NAD+ <=> 2-oxoisocaproate + NADH + NH3 (36% of the activity with L-valine; product: 2-oxoisocaproate is identical with 2-oxo-4-methylpentanoate, 2-oxoisohexanoate and alpha-ketoisocaproate) [Kitasatospora aureofaciens]; L-leucine + H2O + NAD+ <=> 2-oxoisocaproate + NADH + NH3 (36% of the activity with L-valine; product: reductive amination: 38.1% of the activity with 2-oxoisovalerate) [Kitasatospora aureofaciens]; L-leucine + H2O + NAD+ <=> 2-oxoisohexanoate + NH3 + NADH + H+ (36% of the activity with L-valine) [Kitasatospora aureofaciens]; L-norleucine + H2O + NAD+ <=> 2-oxocaproate + NADH + NH3 (10.5% of the activity with L-valine) [Kitasatospora aureofaciens]; L-norleucine + H2O + NAD+ <=> 2-oxohexanoate + NH3 + NADH + H+ (10.5% of the activity with L-valine) [Kitasatospora aureofaciens]; L-norvaline + H2O + NAD+ <=> 2-oxovalerate + NH3 + NADH (43% of the activity with L-valine) [Kitasatospora aureofaciens, Kitasatospora aureofaciens 50/137]; L-norvaline + H2O + NAD+ <=> 2-oxovalerate + NH3 + NADH + H+ (43.0% of the activity with L-valine) [Kitasatospora aureofaciens]; L-valine + H2O + NAD+ <=> 3-methyl-2-oxobutanoate + NH3 + NADH + H+ [Kitasatospora aureofaciens]; L-valine + NAD(P)+ + H2O <=> 2-oxoisovalerate + NH3 + NAD(P)H (NAD+; product: NADH) [Kitasatospora aureofaciens, Kitasatospora aureofaciens 50/137]; L-valine + NAD(P)+ + H2O <=> 2-oxoisovalerate + NH3 + NAD(P)H (NAD+; product: 2-oxoisovalerate is identical with 3-methyl-2-oxobutanoate and alpha-ketoisovalerate) [Kitasatospora aureofaciens, Kitasatospora aureofaciens 50/137]; L-valine + NAD(P)+ + H2O <=> 2-oxoisovalerate + NH3 + NAD(P)H (NAD+; product: highest activity with 2-oxoisovalerate) [Kitasatospora aureofaciens, Kitasatospora aureofaciens 50/137]
Substrates and products: pyruvate + H2O + NAD+ <=> L-alanine + NH3 + NADH + H+ (1.3% of the activity with 2-oxoisovalerate) [Kitasatospora aureofaciens]
Cofactors: 1,N6-etheno-NAD+ (58.4% of the activity with NAD+) [Kitasatospora aureofaciens]; 3-acetylpyridine-NAD+ (100% of the activity with NAD+) [Kitasatospora aureofaciens]; 3-pyridinealdehyde-NAD+ (37.4% of the activity with NAD+) [Kitasatospora aureofaciens]; deamino-NAD+ (83.7% of the activity with NAD+) [Kitasatospora aureofaciens]; no cofactor: NADP+ [Kitasatospora aureofaciens]; NAD+ [Kitasatospora aureofaciens]; NAD+ (NAD+ required, no use of NADP+) [Kitasatospora aureofaciens]; NADH [Kitasatospora aureofaciens]; NADP+ (only 8.4% of the activity with NAD+) [Kitasatospora aureofaciens]; nicotinamide guanine dinucleotide (72.3% of the activity with NAD+) [Kitasatospora aureofaciens]
Inhibitors (-): Hg2+ (HgCl2: 0.01 mM, 91% loss of activity) [Kitasatospora aureofaciens]; no inhibition by nucleotide mono-, di-, triphosphates or the free bases adenine, cytosine, thymine, guanine and uracil [Kitasatospora aureofaciens]; p-chloromercuribenzoate (0.01 mM, 83% loss of activity) [Kitasatospora aureofaciens]
KM: 0.023 mM for NADH [Kitasatospora aureofaciens]; 0.023 mM for NAD+ (pH 10.4, 30°C) [Kitasatospora aureofaciens]; 0.1 mM for NAD+ [Kitasatospora aureofaciens]; 0.8 mM for 2-oxoisocaproate [Kitasatospora aureofaciens]; 0.8 mM for 2-Oxoisohexanoate (pH 10.4, 30°C) [Kitasatospora aureofaciens]; 1.25 mM for 2-oxoisovalerate [Kitasatospora aureofaciens]; 1.3 mM for 2-oxoisovalerate (pH 10.4, 30°C) [Kitasatospora aureofaciens]; 1.5 mM for 2-oxobutyrate [Kitasatospora aureofaciens]; 1.5 mM for 2-oxobutanoate (pH 10.4, 30°C) [Kitasatospora aureofaciens]; 2.5 mM for L-valine [Kitasatospora aureofaciens]; 2.5 mM for L-valine (pH 10.4, 30°C) [Kitasatospora aureofaciens]; 5 mM for L-isoleucine [Kitasatospora aureofaciens]; 5 mM for L-isoleucine (pH 10.4, 30°C) [Kitasatospora aureofaciens]; 5.7 mM for L-norvaline [Kitasatospora aureofaciens]; 5.7 mM for L-norvaline (pH 10.4, 30°C) [Kitasatospora aureofaciens]; 6.3 mM for L-leucine [Kitasatospora aureofaciens]; 6.3 mM for L-leucine (pH 10.4, 30°C) [Kitasatospora aureofaciens]; 6.7 mM for 2-oxo-3-methylvalerate [Kitasatospora aureofaciens]; 6.7 mM for 3-methyl-2-oxopentanoate (pH 10.4, 30°C) [Kitasatospora aureofaciens]; 14.8 mM for L-2-aminobutyrate [Kitasatospora aureofaciens]; 14.8 mM for L-2-aminobutanoate (pH 10.4, 30°C) [Kitasatospora aureofaciens]; 15.3 mM for pyruvate [Kitasatospora aureofaciens]; 15.3 mM for pyruvate (pH 10.4, 30°C) [Kitasatospora aureofaciens]; 15.6 mM for L-norleucine [Kitasatospora aureofaciens]; 15.6 mM for L-norleucine (pH 10.4, 30°C) [Kitasatospora aureofaciens]; 18.2 mM for NH4+ [Kitasatospora aureofaciens]; 18.2 mM for NH3 (pH 10.4, 30°C) [Kitasatospora aureofaciens]; 333 mM for L-alanine (pH 10.4, 30°C) [Kitasatospora aureofaciens]; 333.6 mM for L-alanine [Kitasatospora aureofaciens]
Subunits: tetramer (4 * 29000, SDS-PAGE) [Kitasatospora aureofaciens]
Molecular weight: 29000 Da (4 * 29000, SDS-PAGE) [Kitasatospora aureofaciens]; 116000 Da (equilibrium ultracentrifugation) [Kitasatospora aureofaciens]; 116000-118000 Da (gel filtration and equilibrium ultracentrifugation) [Kitasatospora aureofaciens]; 118000 Da (gel filtration) [Kitasatospora aureofaciens]
pH optimum: 9 (reductive amination) [Kitasatospora aureofaciens]; 9 (reductive amination of 2-oxoisovalerate, Tris-HCl buffer) [Kitasatospora aureofaciens]; 10.7 (oxidative deamination) [Kitasatospora aureofaciens]; 10.7 (oxidative deamination of L-valine, glycine-KCl-KOH buffer) [Kitasatospora aureofaciens]
Temperature optimum: 30 °C (assay at) [Kitasatospora aureofaciens]; 65 °C [Kitasatospora aureofaciens]
pI: 5.1 (isoelectric focusing) [Kitasatospora aureofaciens]
Storage: -25°C, 0.2 M Tris-HCl buffer, pH 7.4, 2 months, no loss of activity [Kitasatospora aureofaciens]; 4°C, 70% (NH4)2SO4 suspension, 3 weeks, no loss of activity [Kitasatospora aureofaciens]
Purification: 785fold purification [Kitasatospora aureofaciens]

Nguyen, L.T.; Nguyen, K.T.; Kopecky, J.; Nova, P.; Novotna, J.; Behal, V. Purification and characterization of a novel valine dehydrogenase from Streptomyces aureofaciens (1995), Biochim. Biophys. Acta, 1251, 186-190.
Organisms: Kitasatospora aureofaciens, Kitasatospora aureofaciens BS-5
Substrates and products: 2-oxobutanoate + NH3 + NADH + H+ <=> L-2-aminobutanoate + H2O + NAD+ (116% of the activity with 2-oxoisovalerate) [Kitasatospora aureofaciens]; 2-oxoisohexanoate + NH3 + NADH + H+ <=> L-leucine + H2O + NAD+ (26.5% of the activity with 2-oxoisovalerate) [Kitasatospora aureofaciens]; 2-oxoisovalerate + NH3 + NADH + H+ <=> L-valine + H2O + NAD+ [Kitasatospora aureofaciens]; 3-methyl-2-oxopentanoate + NH3 + NADH + H+ <=> L-isoleucine + H2O + NAD+ (24.5% of the activity with 2-oxoisovalerate) [Kitasatospora aureofaciens]; L-2-aminobutanoate + H2O + NAD+ <=> 2-oxobutanoate + NH3 + NADH + H+ (125% of the activity with L-valine) [Kitasatospora aureofaciens]; L-alanine + H2O + NAD+ <=> pyruvate + NH3 + NADH + H+ (4.5% of the activity with L-valine) [Kitasatospora aureofaciens]; L-isoleucine + H2O + NAD+ <=> 3-methyl-2-oxopentanoate + NH3 + NADH + H+ (34% of the activity with L-valine) [Kitasatospora aureofaciens]; L-leucine + H2O + NAD+ <=> 2-oxoisohexanoate + NH3 + NADH + H+ (52.8% of the activity with L-valine) [Kitasatospora aureofaciens]; L-norleucine + H2O + NAD+ <=> 2-oxohexanoate + NH3 + NADH + H+ (18.5% of the activity with L-valine) [Kitasatospora aureofaciens]; L-norvaline + H2O + NAD+ <=> 2-oxovalerate + NH3 + NADH + H+ (100% of the activity with L-valine) [Kitasatospora aureofaciens]; L-valine + H2O + NAD+ <=> 3-methyl-2-oxobutanoate + NH3 + NADH + H+ [Kitasatospora aureofaciens]; no substrates: D-valine, glycine, L-threonine, L-serine, L-cysteine, L-glutamate, L-aspartate, L-asparagine, L-arginine, L-histidine, L-tryptophan, and DL-phenylalanine, and 2-ketoglutarate and oxalacetate [Kitasatospora aureofaciens]; pyruvate + H2O + NAD+ <=> L-alanine + NH3 + NADH + H+ (20.8% of the activity with 2-oxoisovalerate) [Kitasatospora aureofaciens]
Cofactors: 1,N6-etheno-NAD+ (62% of the activity with NAD+) [Kitasatospora aureofaciens]; deamino-NAD+ (373% of the activity with NAD+) [Kitasatospora aureofaciens]; no cofactor: 3-acetylpyridine-NAD+, thionicotinamide-NAD+, alpha-NAD+, 3-pyridinaldehyde-NAD+, deamido-NAD+ [Kitasatospora aureofaciens]; NAD+ [Kitasatospora aureofaciens]; NADH [Kitasatospora aureofaciens]; nicotinamide guanine dinucleotide (80% of the activity with NAD+) [Kitasatospora aureofaciens]
Inhibitors (-): 4-hydroxymercuribenzoate (0.01 mM, 100% inhibition) [Kitasatospora aureofaciens]; iodoacetamide (1 mM, 50% inhibition) [Kitasatospora aureofaciens]; Mn2+ (1 mM, 60% inhibition) [Kitasatospora aureofaciens]; activity is not significantly affected by 1 mM ATP, ADP, AMP, Mg2+, Ca2+, Cu2+, Zn2+, and metabolites of the citric acid cycle [Kitasatospora aureofaciens]
KM: 0.42 mM for 2-Oxoisohexanoate (pH 10.4, temperature not specified in the publication) [Kitasatospora aureofaciens]; 0.46 mM for 2-oxoisovalerate (pH 10.4, temperature not specified in the publication) [Kitasatospora aureofaciens]; 0.75 mM for L-valine (pH 10.4, temperature not specified in the publication) [Kitasatospora aureofaciens]; 1.06 mM for 3-methyl-2-oxopentanoate (pH 10.4, temperature not specified in the publication) [Kitasatospora aureofaciens]; 1.2 mM for 2-oxobutanoate (pH 10.4, temperature not specified in the publication) [Kitasatospora aureofaciens]; 1.66 mM for L-norvaline (pH 10.4, temperature not specified in the publication) [Kitasatospora aureofaciens]; 1.72 mM for L-isoleucine (pH 10.4, temperature not specified in the publication) [Kitasatospora aureofaciens]; 1.85 mM for L-leucine (pH 10.4, temperature not specified in the publication) [Kitasatospora aureofaciens]; 4.35 mM for L-2-aminobutanoate (pH 10.4, temperature not specified in the publication) [Kitasatospora aureofaciens]; 17.2 mM for pyruvate (pH 10.4, temperature not specified in the publication) [Kitasatospora aureofaciens]; 22.5 mM for L-norleucine (pH 10.4, temperature not specified in the publication) [Kitasatospora aureofaciens]; 333 mM for L-alanine (pH 10.4, temperature not specified in the publication) [Kitasatospora aureofaciens]
Subunits: hexamer (6 * 41000, SDS-PAGE) [Kitasatospora aureofaciens]
Molecular weight: 41000 Da (6 * 41000, SDS-PAGE) [Kitasatospora aureofaciens]; 240000 Da (gel filtration) [Kitasatospora aureofaciens]
pH optimum: 9 (reductive amination) [Kitasatospora aureofaciens]; 10.4 (oxidative deamination) [Kitasatospora aureofaciens]
Temperature optimum: 65 °C (both reduxtive amination and oxidative deamination) [Kitasatospora aureofaciens]
Storage: -80°C, presence of 20% glycerol, stable for at least 2 months [Kitasatospora aureofaciens]
Names used: VDH2 [Kitasatospora aureofaciens]

Nguyen, L.T.; Nguyen, K.T.; Spizek, J.; Behal, V. The tylosin producer, Streptomyces fradiae, contains a second valine dehydrogenase (1995), Microbiology, 141, 1139-1145.
Organisms: Streptomyces fradiae
Substrates and products: 2-oxobutanoate + NH3 + NADH + H+ <=> L-2-aminobutanoate + H2O + NAD+ (100% of the activity with 2-oxoisovalerate); 2-oxoisohexanoate + NH3 + NADH + H+ <=> L-leucine + H2O + NAD+ (20% of the activity with 2-oxoisovalerate); 2-oxoisovalerate + NH3 + NADH + H+ <=> L-valine + H2O + NAD+; 2-oxoisovalerate + NH4+ + NADH <=> L-valine + H2O + NAD+; 3-methyl-2-oxopentanoate + NH3 + NADH + H+ <=> L-isoleucine + H2O + NAD+ (16.6% of the activity with 2-oxoisovalerate); L-2-aminobutanoate + H2O + NAD+ <=> 2-oxobutanoate + NH3 + NADH + H+ (158% of the activity with L-valine); L-alanine + H2O + NAD+ <=> pyruvate + NH3 + NADH + H+ (8.3% of the activity with L-valine); L-isoleucine + H2O + NAD+ <=> 3-methyl-2-oxopentanoate + NH3 + NADH + H+ (22% of the activity with L-valine); L-leucine + H2O + NAD+ <=> 2-oxoisohexanoate + NH3 + NADH + H+ (24% of the activity with L-valine); L-norleucine + H2O + NAD+ <=> 2-oxohexanoate + NH3 + NADH + H+ (34.5% of the activity with L-valine); L-norvaline + H2O + NAD+ <=> 2-oxovalerate + NH3 + NADH + H+ (96% of the activity with L-valine); L-valine + H2O + NAD+ <=> 3-methyl-2-oxobutanoate + NH3 + NADH + H+; pyruvate + H2O + NAD+ <=> L-alanine + NH3 + NADH + H+ (23.3% of the activity with 2-oxoisovalerate)
Cofactors: 1,N6-etheno-NAD+ (70.5% of the activity with NAD+); 3-pyridinealdehyde-NAD+ (47% of the activity with NAD+); deamino-NAD+ (124% of the activity with NAD+); no activity with NADP+; NAD+; NADH
KM: 0.028 mM for NADH (pH 10.4, 30°C); 0.04 mM for NAD+ (pH 10.4, 30°C); 0.31 mM for 2-oxoisovalerate (pH 10.4, 30°C); 0.43 mM for L-valine (pH 10.4, 30°C); 25.6 mM for NH4+ (pH 10.4, 30°C)
Expression: down-regulated (activity is repressed in presence of ammonia); up-regulated (activity is induced in presence of L-valine)
Subunits: dimer (2 * 41000, SDS-PAGE)
Molecular weight: 41000 Da (2 * 41000, SDS-PAGE); 80000 Da (gel filtration)
pH optimum: 8.8 (reductive amination); 10.4 (oxidative deamination)
Temperature optimum: 65 °C (both oxidative deamination and reductive amination)
Storage: -20°C, pH 7.4, presence of 2-mercaptoethanol and 30% glycerol, loss of 90% of activity with 24 h; 4°C, pH 7.4, presence of 2-mercaptoethanol and 10% glycerol, stable for 48 h
Names used: VDH2

Ohshima, T.; Soda, K. Valine dehydrogenase from a non-spore-forming bacterium, Alcaligenes faecalis: purification and characterization (1993), Biochim. Biophys. Acta, 1162, 221-226.
Organisms: Alcaligenes faecalis
Substrates and products: 2-oxobutanoate + NH3 + NADH + H+ <=> L-2-aminobutanoate + H2O + NAD+ (22% of the activity with 2-oxoisovalerate); 2-oxohexanoate + NH3 + NADH + H+ <=> L-norleucine + H2O + NAD+ (6.3% of the activity with 2-oxoisovalerate); 2-oxoisohexanoate + NH3 + NADH + H+ <=> L-leucine + H2O + NAD+ (58% of the activity with 2-oxoisovalerate); 2-oxoisovalerate + NH3 + NADH + H+ <=> L-valine + H2O + NAD+; 2-oxovalerate + H2O + NAD+ <=> L-norvaline + NH3 + NADH + H+ (5.0% of the activity with 2-oxoisovalerate); 3-methyl-2-oxopentanoate + NH3 + NADH + H+ <=> L-isoleucine + H2O + NAD+ (68% of the activity with 2-oxoisovalerate); L-2-aminobutanoate + H2O + NAD+ <=> 2-oxobutanoate + NH3 + NADH + H+ (33% of the activity with L-valine); L-isoleucine + H2O + NAD+ <=> 3-methyl-2-oxopentanoate + NH3 + NADH + H+ (72% of the activity with L-valine); L-leucine + H2O + NAD+ <=> 2-oxoisohexanoate + NH3 + NADH + H+ (73% of the activity with L-valine); L-norleucine + H2O + NAD+ <=> 2-oxohexanoate + NH3 + NADH + H+ (16% of the activity with L-valine); L-norvaline + H2O + NAD+ <=> 2-oxovalerate + NH3 + NADH + H+ (44% of the activity with L-valine); L-valine + H2O + NAD+ <=> 3-methyl-2-oxobutanoate + NH3 + NADH + H+
Cofactors: 3-acetylpyridine-deamino-NAD+ (150% of the activity with NAD+); 3-acetylpyridine-NAD+ (714% of the activity with NAD+); 3-pyridinealdehyde-NAD+ (173% of the activity with NAD+); deamino-NAD+ (440% of the activity with NAD+); no cofactor: NADP+; NAD+; NADH
Inhibitors (-): 4,4'-Dithiopyridine (0.01 mM, 95% inhibition); 5,5'-dithiobis(2-nitrobenzoic acid) (0.01 mM, 95% inhibition); CuSO4 (1 mM, 13% inhibition); HgCl2 (0.1 mM, 91% inhibition); not inhibitory at 1 mM: ATP, ADP, AMP, GTP, GDP, MgSO4, MgCl2, ZnCl2, COSO4, BaCl2, EDTA and o-phenanthroline; N-ethylmaleimide (0.01 mM, 73% inhibition); p-chloromercuribenzoate (0.001 mM, 95% inhibition)
Subunits: dimer (2 * 40000, SDS-PAGE)
Molecular weight: 40000 Da (2 * 40000, SDS-PAGE); 72000 Da (gel filtration)
pH optimum: 9 (reductive amination); 10.7 (oxidative demaination)
pH stability: 6.5-9.7 (stable for at least 5 min)
Thermal stability: 40 °C (stable up to); 45 °C (5 min, 50% loss of activity); 50 °C (5 min, complete loss of activity); 55 °C (5 min, presence of 20% glycerol, retains full activity)
Purification: partial